CellML model: Cross-bridge phosphorylation and regulation of latch state in smooth muscle

Publication: PMID 3337223

This CellML model runs in both OpenCell and COR to replicate the published results (figure 6a). The units have been checked and they are consistent.
ABSTRACT: We have developed a minimum kinetic model for cross-bridge interactions with the thin filament in smooth muscle. The model hypothesizes two types of cross-bridge interactions: 1) cycling phosphorylated cross bridges and 2) noncycling dephosphorylated cross bridges ("latch bridges"). The major assumptions are that 1) Ca2+-dependent myosin phosphorylation is the only postulated regulatory mechanism, 2) each myosin head acts independently, and 3) latch bridges are formed by dephosphorylation of an attached cross bridge. Rate constants were resolved by fitting data on the time courses of myosin phosphorylation and stress development. Comparison of the rate constants indicates that latch-bridge detachment is the rate-limiting step. Model simulations predicted a hyperbolic dependence of steady-state stress on myosin phosphorylation, which corresponded with the experimental observation of high values of stress with low levels of phosphorylation in intact tissues. Model simulations also predicted the experimental observation that an initial phosphorylation transient only accelerates stress development, with no effect on the final steady-state levels of stress. Because the only Ca2+-dependent regulatory mechanism in this model was activation of myosin light chain kinase, these results are consistent with the hypothesis that myosin phosphorylation is both necessary and sufficient for the development of the latch state.
The original paper reference is cited below:
Cross-bridge phosphorylation and regulation of latch state in smooth muscle, Hai CM, Murphy RA, 1988, American Journal of Physiology, 254, C99-C106. PubMed ID: 3337223

Component kay2
  k2 = k2y + k2h
Component M
  values: M = 1
  d(M)/dtime = (-k1) * M + k2 * Mp + k7 * AM
Component Mp
  values: Mp = 0
  d(Mp)/dtime = k4 * AMp + k1 * M - (k2 + k3) * Mp
Component AMp
  values: AMp = 0
  d(AMp)/dtime = k3 * Mp + k6 * AM - (k5 + k4) * AMp
Component AM
  values: AM = 0
  d(AM)/dtime = k5 * AMp - (k6 + k7) * AM
Component phosphorylation
  phosphorylation = AMp + Mp
Component stress
  stress = AMp + AM
Component model_parameters1
  values: k3 = 0.88 first order rate constant, k4 = 0.22 first order rate constant, k7 = 0.12 first order rate constant
  k6 = k1
  k5 = k2